Complex: Keratin-1 - Keratin-10 dimer complex
Organism: Homo sapiens
Complex Portal accession: CPX-5662
Also called: K1/K10 complex
Assembly: Heterodimer

Part of the intermediate filaments of the cytoskeleton. Mostly found in skin.

Properties: Acidic (type I) and basic (type II) keratin proteins bind each other to form acidic-basic heterodimers that have a tri-domain structure: a head, a central rod, and a tail domain. Heterodimers associate to make keratin filaments (heteropolymers).

Gene Ontology: keratin filament (GO:0045095)

Components:
1. KRT1 (Keratin, type II cytoskeletal 1, UniProt P04264), 1 copy
2. KRT10 (Keratin, type I cytoskeletal 10, UniProt P13645), 1 copy

PDB structures: 6e2j, 6uui
Evidence: physical interaction evidence used in manual assertion (ECO:0000353); wwpdb:4zry
References: PMID 26181054, PMID 27595935